Organism: Clostridium acetobutylicum (strain ATCC 824 / DSM 792 / JCM 1419 / IAM 19013 / LMG 5710 / NBRC 13948 / NRRL B-527 / VKM B-1787 / 2291 / W)

Sub-pathway: L-isoleucine from 2-oxobutanoate
Step 2 of 4: Ketol-acid reductoisomerase (NADP(+)), gene ilvC (CA_C0091), UniProt Q97MV0, EC 1.1.1.86
  (2R)-2,3-dihydroxy-3-methylbutanoate + NADP(+) = (2S)-2-acetolactate + NADPH + H(+) [RHEA:22068]
  (2R,3R)-2,3-dihydroxy-3-methylpentanoate + NADP(+) = (S)-2-ethyl-2-hydroxy-3-oxobutanoate + NADPH + H(+) [RHEA:13493]
  Cofactors: Mg(2+)
  Function: Involved in the biosynthesis of branched-chain amino acids (BCAA). Catalyzes an alkyl-migration followed by a ketol-acid reduction of (S)-2-acetolactate (S2AL) to yield (R)-2,3-dihydroxy-isovalerate. In the isomerase reaction, S2AL is rearranged via a Mg-dependent methyl migration to produce 3-hydroxy-3-methyl-2-ketobutyrate (HMKB). In the reductase reaction, this 2-ketoacid undergoes a metal-dependent reduction by NADPH to yield (R)-2,3-dihydroxy-isovalerate.
  Evidence for the pathway: by sequence model
Step 3 of 4: Dihydroxy-acid dehydratase, gene ilvD (CA_C3170), UniProt Q97EE3, EC 4.2.1.9
  (2R)-2,3-dihydroxy-3-methylbutanoate => 3-methyl-2-oxobutanoate + H2O [RHEA:24809]
  (2R,3R)-2,3-dihydroxy-3-methylpentanoate => (S)-3-methyl-2-oxopentanoate + H2O [RHEA:27694]
  Cofactors: [2Fe-2S] cluster, Mg(2+)
  Evidence for the pathway: by sequence model

Pathway: L-isoleucine biosynthesis (amino-acid biosynthesis) in Clostridium acetobutylicum (strain ATCC 824 / DSM 792 / JCM 1419 / IAM 19013 / LMG 5710 / NBRC 13948 / NRRL B-527 / VKM B-1787 / 2291 / W).
